A lipid-related gene of Arabidopsis thaliana (LIPID MAPS Proteome Database).

GO function: lipid binding (IEA); peptidase activity (IEA)
GO process: lipid transport (IEA)
GO component: anchored component of membrane (TAS)
Domains: Bifunctional inhibitor/plant lipid transfer protein/seed storage helical domain; Plant lipid transfer protein/Par allergen

This is AT2G48130, protease inhibitor/seed storage/lipid transfer protein (LTP) family protein (Arabidopsis thaliana).